Pathway: Nucleotide metabolism
KEGG reference pathway map01232
Class: Pathway map

[Deoxyribonucleotide biosynthesis, ADP/GDP/CDP/UDP => dATP/dGTP/dCTP/dUTP (module M00053)]
Step 1: ADP => dADP. Reaction R02017: dADP + Thioredoxin disulfide + H2O <=> Thioredoxin + ADP [EC 1.17.4.1]. Catalysed by ribonucleoside-diphosphate reductase alpha chain (nrdA, nrdE, K00525); ribonucleoside-diphosphate reductase beta chain (nrdB, nrdF, K00526); ribonucleoside-diphosphate reductase subunit M1 (RRM1, K10807); ribonucleoside-diphosphate reductase subunit M2 (RRM2, K10808).
Step 2: dADP <=> dATP. Reaction R01137: ATP + dADP <=> ADP + dATP [EC 2.7.4.6]. Catalysed by nucleoside-diphosphate kinase (ndk, NME, K00940); adenylate/nucleoside-diphosphate kinase (AK9, K18533).
Step 3: New starting compound: GDP => dGDP. Reaction R02019: dGDP + Thioredoxin disulfide + H2O <=> GDP + Thioredoxin [EC 1.17.4.1]. Catalysed by ribonucleoside-diphosphate reductase alpha chain (nrdA, nrdE, K00525); ribonucleoside-diphosphate reductase beta chain (nrdB, nrdF, K00526); ribonucleoside-diphosphate reductase subunit M1 (RRM1, K10807); ribonucleoside-diphosphate reductase subunit M2 (RRM2, K10808).
Step 4: dGDP <=> dGTP. Reaction R01857: ATP + dGDP <=> ADP + dGTP [EC 2.7.4.6]. Catalysed by nucleoside-diphosphate kinase (ndk, NME, K00940); adenylate/nucleoside-diphosphate kinase (AK9, K18533).
Step 5: New starting compound: CDP => dCDP. Reaction R02024: dCDP + Thioredoxin disulfide + H2O <=> Thioredoxin + CDP [EC 1.17.4.1]. Catalysed by ribonucleoside-diphosphate reductase alpha chain (nrdA, nrdE, K00525); ribonucleoside-diphosphate reductase beta chain (nrdB, nrdF, K00526); ribonucleoside-diphosphate reductase subunit M1 (RRM1, K10807); ribonucleoside-diphosphate reductase subunit M2 (RRM2, K10808).
Step 6: dCDP <=> dCTP. Reaction R02326: ATP + dCDP <=> ADP + dCTP [EC 2.7.4.6]. Catalysed by nucleoside-diphosphate kinase (ndk, NME, K00940); adenylate/nucleoside-diphosphate kinase (AK9, K18533).
Step 7: New starting compound: UDP <=> dUDP. Reaction R02018: dUDP + Thioredoxin disulfide + H2O <=> Thioredoxin + UDP [EC 1.17.4.1]. Catalysed by ribonucleoside-diphosphate reductase alpha chain (nrdA, nrdE, K00525); ribonucleoside-diphosphate reductase beta chain (nrdB, nrdF, K00526); ribonucleoside-diphosphate reductase subunit M1 (RRM1, K10807); ribonucleoside-diphosphate reductase subunit M2 (RRM2, K10808).
Step 8: dUDP <=> dUTP. Reaction R02331: ATP + dUDP <=> ADP + dUTP [EC 2.7.4.6]. Catalysed by nucleoside-diphosphate kinase (ndk, NME, K00940); adenylate/nucleoside-diphosphate kinase (AK9, K18533).

[Pyrimidine deoxyribonucleotide biosynthesis, UDP => dTTP (module M00938)]
Step 1: UDP <=> dUDP. Reaction R02018 (nrdA, nrdB, RRM1, RRM2), as in step 7 of module M00053.
Step 2: dUDP <=> dUTP. Reaction R02331 (ndk, AK9), as in step 8 of module M00053.
Step 3: dUTP => dUMP. Reaction R02100: dUTP + H2O <=> dUMP + Diphosphate [EC 3.6.1.23, 3.6.1.-]. Catalysed by dUTP diphosphatase (dut, DUT, K01520).
Step 4: dUMP => dTMP. Reaction R02101: dUMP + 5,10-Methylenetetrahydrofolate <=> Dihydrofolate + dTMP [EC 2.1.1.45]. Catalysed by thymidylate synthase (thyA, TYMS, K00560); dihydrofolate reductase / thymidylate synthase (DHFR-TS, K13998). Alternatively: Reaction R06613: 5,10-Methylenetetrahydrofolate + dUMP + NADPH + H+ <=> Tetrahydrofolate + dTMP + NADP+ [EC 2.1.1.148]. Catalysed by thymidylate synthase (FAD) (thyX, thy1, K03465).
Step 5: dTMP => dTDP. Reaction R02094: ATP + dTMP <=> ADP + dTDP [EC 2.7.4.12, 2.7.4.9]. Catalysed by dTMP kinase (tmk, DTYMK, K00943).
Step 6: dTDP <=> dTTP. Reaction R02093: ATP + dTDP <=> ADP + dTTP [EC 2.7.4.6]. Catalysed by nucleoside-diphosphate kinase (ndk, NME, K00940); adenylate/nucleoside-diphosphate kinase (AK9, K18533).

[Adenine ribonucleotide degradation, AMP => Urate (module M00958)]
Step 1: AMP => IMP. Reaction R00181: AMP + H2O <=> IMP + Ammonia [EC 3.5.4.17, 3.5.4.6]. Catalysed by AMP deaminase (AMPD, K01490).
Step 2: IMP => Inosine. Reaction R01126: IMP + H2O <=> Inosine + Orthophosphate [EC 3.1.3.5, 3.1.3.99, 3.1.3.-]. Catalysed by 5'-nucleotidase (K01081); 5'-nucleotidase (nagD, K02566); 5'/3'-nucleotidase (surE, K03787); 2',3'-cyclic-nucleotide 2'-phosphodiesterase / 3'-nucleotidase / 5'-nucleotidase (yfkN, K08693); 5'-nucleotidase / UDP-sugar diphosphatase (ushA, K11751); IMP and pyridine-specific 5'-nucleotidase (ISN1, K18550); 5'-nucleotidase (NT5E, CD73, K19970); GMP/IMP 5'-nucleotidase (yrfG, K20881).
Step 3: From the substrate of step 1: AMP => Adenosine. Reaction R00183: AMP + H2O <=> Adenosine + Orthophosphate [EC 3.1.3.5]. Catalysed by 5'-nucleotidase (K01081); 5'-nucleotidase (nagD, K02566); 5'/3'-nucleotidase (surE, K03787); 2',3'-cyclic-nucleotide 2'-phosphodiesterase / 3'-nucleotidase / 5'-nucleotidase (yfkN, K08693); 5'-nucleotidase / UDP-sugar diphosphatase (ushA, K11751); 5'-nucleotidase (NT5E, CD73, K19970).
Step 4: Adenosine => Inosine. Reaction R01560: Adenosine + H2O <=> Inosine + Ammonia [EC 3.5.4.4]. Catalysed by adenosine deaminase (add, ADA, K01488); purine-nucleoside/S-methyl-5'-thioadenosine phosphorylase / adenosine deaminase (LACC1, yfiH, K05810); adenosine deaminase CECR1 (CECR1, ADA2, K19572).
Step 5: Inosine <=> Hypoxanthine. Reaction R01863: Inosine + Orthophosphate <=> Hypoxanthine + alpha-D-Ribose 1-phosphate [EC 2.4.2.1, 2.4.2.15]. Catalysed by purine-nucleoside phosphorylase (punA, PNP, K03783); purine-nucleoside phosphorylase (deoD, K03784); purine-nucleoside/S-methyl-5'-thioadenosine phosphorylase / adenosine deaminase (LACC1, yfiH, K05810); purine/pyrimidine-nucleoside phosphorylase (ppnP, K09913).
Step 6: Hypoxanthine => Xanthine. Reaction R01768: Hypoxanthine + NAD+ + H2O <=> Xanthine + NADH + H+ [EC 1.17.1.4]. Catalysed by xanthine dehydrogenase molybdenum-binding subunit (ygeS, xdhA, K00087); xanthine dehydrogenase/oxidase (XDH, K00106); xanthine dehydrogenase YagR molybdenum-binding subunit (yagR, K11177); xanthine dehydrogenase YagS FAD-binding subunit (yagS, K11178); xanthine dehydrogenase FAD-binding subunit (ygeT, xdhB, K13479); xanthine dehydrogenase iron-sulfur-binding subunit (ygeU, xdhC, K13480); xanthine dehydrogenase small subunit (xdhA, K13481); xanthine dehydrogenase large subunit (xdhB, K13482); xanthine dehydrogenase YagT iron-sulfur-binding subunit (yagT, K13483). Alternatively: Reaction R01769: Hypoxanthine + Oxygen + H2O <=> Xanthine + Hydrogen peroxide [EC 1.17.3.2]. Catalysed by xanthine dehydrogenase/oxidase (XDH, K00106).
Step 7: Xanthine => Urate. Reaction R02103: Xanthine + NAD+ + H2O <=> Urate + NADH + H+ [EC 1.17.1.4]. Catalysed by xanthine dehydrogenase molybdenum-binding subunit (ygeS, xdhA, K00087); xanthine dehydrogenase/oxidase (XDH, K00106); xanthine dehydrogenase YagR molybdenum-binding subunit (yagR, K11177); xanthine dehydrogenase YagS FAD-binding subunit (yagS, K11178); xanthine dehydrogenase FAD-binding subunit (ygeT, xdhB, K13479); xanthine dehydrogenase iron-sulfur-binding subunit (ygeU, xdhC, K13480); xanthine dehydrogenase small subunit (xdhA, K13481); xanthine dehydrogenase large subunit (xdhB, K13482); xanthine dehydrogenase YagT iron-sulfur-binding subunit (yagT, K13483). Alternatively: Reaction R02107: Xanthine + H2O + Oxygen <=> Urate + Hydrogen peroxide [EC 1.17.3.2]. Catalysed by xanthine dehydrogenase/oxidase (XDH, K00106).

[Adenine ribonucleotide biosynthesis, IMP => ADP,ATP (module M00049)]
Step 1: IMP => N6-(1,2-Dicarboxyethyl)-AMP. Reaction R01135: GTP + IMP + L-Aspartate <=> GDP + Orthophosphate + N6-(1,2-Dicarboxyethyl)-AMP [EC 6.3.4.4]. Catalysed by adenylosuccinate synthase (purA, ADSS, K01939).
Step 2: N6-(1,2-Dicarboxyethyl)-AMP => AMP. Reaction R01083: N6-(1,2-Dicarboxyethyl)-AMP <=> Fumarate + AMP [EC 4.3.2.2]. Catalysed by adenylosuccinate lyase (purB, ADSL, K01756).
Step 3: AMP <=> ADP. Reaction R00127: ATP + AMP <=> 2 ADP [EC 2.7.4.3]. Catalysed by adenylate kinase (adk, AK, K00939); adenylate kinase (AK6, FAP7, K18532); adenylate/nucleoside-diphosphate kinase (AK9, K18533). Alternatively: Reaction R00333: Nucleoside triphosphate + AMP <=> NDP + ADP [EC 2.7.4.10]. Catalysed by nucleoside-triphosphate--adenylate kinase (AK3, K00944).
Step 4: ADP <=> ATP. Reaction R00331: ATP + NDP <=> ADP + Nucleoside triphosphate [EC 2.7.4.6]. Catalysed by nucleoside-diphosphate kinase (ndk, NME, K00940); adenylate/nucleoside-diphosphate kinase (AK9, K18533).

[Guanine ribonucleotide biosynthesis, IMP => GDP,GTP (module M00050)]
Step 1: IMP => Xanthosine 5'-phosphate. Reaction R01130: IMP + NAD+ + H2O <=> Xanthosine 5'-phosphate + NADH + H+ [EC 1.1.1.205]. Catalysed by IMP dehydrogenase (IMPDH, guaB, K00088).
Step 2: Xanthosine 5'-phosphate => GMP. Reaction R01230: ATP + Xanthosine 5'-phosphate + Ammonia <=> AMP + Diphosphate + GMP [EC 6.3.5.2]. Catalysed by GMP synthase (glutamine-hydrolysing) (guaA, GMPS, K01951). Alternatively: Reaction R01231: ATP + Xanthosine 5'-phosphate + L-Glutamine + H2O <=> AMP + Diphosphate + GMP + L-Glutamate [EC 6.3.5.2]. Catalysed by GMP synthase (glutamine-hydrolysing) (guaA, GMPS, K01951).
Step 3: GMP <=> GDP. Reaction R00332: ATP + GMP <=> ADP + GDP [EC 2.7.4.8]. Catalysed by guanylate kinase (gmk, GUK1, K00942).
Step 4: GDP <=> GTP. Reaction R00330: ATP + GDP <=> ADP + GTP [EC 2.7.4.6]. Catalysed by nucleoside-diphosphate kinase (ndk, NME, K00940); adenylate/nucleoside-diphosphate kinase (AK9, K18533).

[Pyrimidine ribonucleotide biosynthesis, UMP => UDP/UTP,CDP/CTP (module M00052)]
Step 1: UMP <=> UDP. Reaction R00158: ATP + UMP <=> ADP + UDP [EC 2.7.4.14, 2.7.4.22, 2.7.4.4]. Catalysed by uridylate kinase (pyrH, K09903); UMP-CMP kinase (CMPK1, UMPK, K13800); UMP-CMP kinase 2, mitochondrial (CMPK2, K13809).
Step 2: UDP <=> UTP. Reaction R00156: ATP + UDP <=> ADP + UTP [EC 2.7.4.6]. Catalysed by nucleoside-diphosphate kinase (ndk, NME, K00940); adenylate/nucleoside-diphosphate kinase (AK9, K18533).
Step 3: UTP => CTP. Reaction R00571: ATP + UTP + Ammonia <=> ADP + Orthophosphate + CTP [EC 6.3.4.2]. Catalysed by CTP synthase (pyrG, CTPS, K01937). Alternatively: Reaction R00573: ATP + UTP + L-Glutamine + H2O <=> ADP + Orthophosphate + CTP + L-Glutamate [EC 6.3.4.2]. Catalysed by CTP synthase (pyrG, CTPS, K01937).
Step 4: CTP <=> CDP. Reaction R00570: ATP + CDP <=> ADP + CTP [EC 2.7.4.6]. Catalysed by nucleoside-diphosphate kinase (ndk, NME, K00940); adenylate/nucleoside-diphosphate kinase (AK9, K18533).

[Guanine ribonucleotide degradation, GMP => Urate (module M00959)]
Step 1: GMP => Guanosine. Reaction R01227: GMP + H2O <=> Guanosine + Orthophosphate [EC 3.1.3.5, 3.1.3.-]. Catalysed by 5'-nucleotidase (K01081); 5'-nucleotidase (nagD, K02566); 5'/3'-nucleotidase (surE, K03787); 2',3'-cyclic-nucleotide 2'-phosphodiesterase / 3'-nucleotidase / 5'-nucleotidase (yfkN, K08693); 5'-nucleotidase / UDP-sugar diphosphatase (ushA, K11751); 5'-nucleotidase (NT5E, CD73, K19970); GMP/IMP 5'-nucleotidase (yrfG, K20881).
Step 2: Guanosine <=> Guanine. Reaction R02147: Guanosine + Orthophosphate <=> Guanine + alpha-D-Ribose 1-phosphate [EC 2.4.2.1, 2.4.2.15]. Catalysed by purine-nucleoside phosphorylase (punA, PNP, K03783); purine-nucleoside phosphorylase (deoD, K03784); purine-nucleoside/S-methyl-5'-thioadenosine phosphorylase / adenosine deaminase (LACC1, yfiH, K05810); purine/pyrimidine-nucleoside phosphorylase (ppnP, K09913); guanosine phosphorylase (K26211); guanosine phosphorylase (K26212).
Step 3: Guanine => Xanthine. Reaction R01676: Guanine + H2O <=> Xanthine + Ammonia [EC 3.5.4.3]. Catalysed by guanine deaminase (guaD, GDA, K01487).
Step 4: Xanthine => Urate. Reaction R02103 (ygeS, XDH, yagR, yagS, ygeT, ygeU, xdhA, xdhB, yagT), as in step 7 of module M00958. Alternatively: Reaction R02107 (XDH), as in step 7 of module M00958.

[Further reactions]
* ADP => AMP. Reaction R00122: ADP + H2O <=> AMP + Orthophosphate [EC 3.6.1.5]. Catalysed by apyrase (ENTPD1_3_8, CD39, K01510); apyrase (APY, K14641); Golgi apyrase (YND1, K14642).
* AMP => Adenine. Reaction R00182: AMP + H2O <=> Adenine + D-Ribose 5-phosphate [EC 3.2.2.4]. Catalysed by AMP nucleosidase (amn, K01241); pyrimidine/purine-5'-nucleotide nucleosidase (ppnN, K06966).
* Adenine <=> AMP. Reaction R00190: AMP + Diphosphate <=> Adenine + 5-Phospho-alpha-D-ribose 1-diphosphate [EC 2.4.2.7, 2.4.2.8]. Catalysed by adenine phosphoribosyltransferase (APRT, apt, K00759).
* AMP => Adenine. Reaction R10836: AMP + Orthophosphate <=> Adenine + D-Ribose 1,5-bisphosphate [EC 2.4.2.57]. Catalysed by AMP phosphorylase (deoA, K18931).
* Adenine => Hypoxanthine. Reaction R01244: Adenine + H2O <=> Hypoxanthine + Ammonia [EC 3.5.4.2]. Catalysed by adenine deaminase (ade, K01486); adenine deaminase (ade, K21053).
* Hypoxanthine => IMP. Reaction R01132: IMP + Diphosphate <=> Hypoxanthine + 5-Phospho-alpha-D-ribose 1-diphosphate [EC 2.4.2.8]. Catalysed by hypoxanthine phosphoribosyltransferase (hprT, hpt, K00760); bifunctional protein TilS/HprT (tilS-hprT, K15780); hypoxanthine phosphoribosyltransferase (HPT1, K19836).
* GDP => GMP. Reaction R00328: GDP + H2O <=> GMP + Orthophosphate [EC 3.6.1.42, 3.6.1.5, 3.6.1.6]. Catalysed by apyrase (ENTPD1_3_8, CD39, K01510); ectonucleoside triphosphate diphosphohydrolase 5/6 (ENTPD5_6, K01511); soluble calcium-activated nucleotidase 1 (CANT1, K12304); ectonucleoside triphosphate diphosphohydrolase 4 (ENTPD4, LALP70, K12305); apyrase (APY, K14641); Golgi apyrase (YND1, K14642).
* GMP => IMP. Reaction R01134: IMP + Ammonia + NADP+ <=> GMP + NADPH + H+ [EC 1.7.1.7]. Catalysed by GMP reductase (guaC, GMPR, K00364); GMP reductase (guaB1, K26110).
* dGTP => Deoxyguanosine. Reaction R01856: dGTP + H2O <=> Deoxyguanosine + Triphosphate [EC 3.1.5.1]. Catalysed by dGTPase (dgt, K01129).
* Deoxyguanosine => dGMP. Reaction R01967: ATP + Deoxyguanosine <=> ADP + dGMP [EC 2.7.1.113, 2.7.1.145]. Catalysed by deoxycitidine/deoxyadenosine/deoxyguanosine kinase (DCK, K00893); deoxyguanosine kinase (DGUOK, K00904); deoxynucleoside kinase (dnk, K05961); deoxyguanosine kinase (dgk, K15518); deoxyguanosine kinase (dgk2, K25641).
* dGMP => Deoxyguanosine. Reaction R01968: dGMP + H2O <=> Deoxyguanosine + Orthophosphate [EC 3.1.3.5, 3.1.3.89]. Catalysed by 5'-nucleotidase (K01081); 5'-nucleotidase (nagD, K02566); 5'/3'-nucleotidase (surE, K03787); 5'-nucleotidase (yfdR, K06952); 5'-deoxynucleotidase (YGK1, HDDC2, K07023); 2',3'-cyclic-nucleotide 2'-phosphodiesterase / 3'-nucleotidase / 5'-nucleotidase (yfkN, K08693); 5'-deoxynucleotidase (yfbR, K08722); 5'-nucleotidase / UDP-sugar diphosphatase (ushA, K11751); 5'-nucleotidase (NT5E, CD73, K19970).
* Deoxyguanosine <=> Guanine. Reaction R01969: Deoxyguanosine + Orthophosphate <=> Guanine + 2-Deoxy-D-ribose 1-phosphate [EC 2.4.2.1, 2.4.2.4]. Catalysed by purine-nucleoside phosphorylase (punA, PNP, K03783); purine-nucleoside phosphorylase (deoD, K03784).
* Guanine => GMP. Reaction R01229: GMP + Diphosphate <=> Guanine + 5-Phospho-alpha-D-ribose 1-diphosphate [EC 2.4.2.22, 2.4.2.8]. Catalysed by hypoxanthine phosphoribosyltransferase (hprT, hpt, K00760); xanthine phosphoribosyltransferase (gpt, K00769); xanthine phosphoribosyltransferase (xpt, K03816); bifunctional protein TilS/HprT (tilS-hprT, K15780); hypoxanthine phosphoribosyltransferase (HPT1, K19836).
* dGMP <=> dGDP. Reaction R02090: ATP + dGMP <=> ADP + dGDP [EC 2.7.4.12, 2.7.4.8]. Catalysed by guanylate kinase (gmk, GUK1, K00942).
* CDP => CMP. Reaction R00514: CDP + H2O <=> CMP + Orthophosphate [EC 3.6.1.5]. Catalysed by apyrase (ENTPD1_3_8, CD39, K01510); apyrase (APY, K14641); Golgi apyrase (YND1, K14642).
* CMP => Cytosine. Reaction R00510: CMP + H2O <=> Cytosine + D-Ribose 5-phosphate [EC 3.2.2.10]. Catalysed by pyrimidine/purine-5'-nucleotide nucleosidase (ppnN, K06966).
* Cytosine => Uracil. Reaction R00974: Cytosine + H2O <=> Uracil + Ammonia [EC 3.5.4.1]. Catalysed by cytosine/creatinine deaminase (codA, K01485); cytosine/creatinine deaminase (FCY1, K03365).
* Uracil => UMP. Reaction R00966: UMP + Diphosphate <=> Uracil + 5-Phospho-alpha-D-ribose 1-diphosphate [EC 2.4.2.9]. Catalysed by uracil phosphoribosyltransferase (upp, UPRT, K00761); pyrimidine operon attenuation protein / uracil phosphoribosyltransferase (pyrR, K02825).
* UMP => Uridine. Reaction R00963: UMP + H2O <=> Uridine + Orthophosphate [EC 3.1.3.5, 3.1.3.-]. Catalysed by 5'-nucleotidase (K01081); 5'-nucleotidase (nagD, K02566); 5'/3'-nucleotidase (surE, K03787); 2',3'-cyclic-nucleotide 2'-phosphodiesterase / 3'-nucleotidase / 5'-nucleotidase (yfkN, K08693); pyrimidine 5'-nucleotidase (yjjG, K08723); 5'-nucleotidase / UDP-sugar diphosphatase (ushA, K11751); 5'-nucleotidase (NT5E, CD73, K19970); pyrimidine 5'-nucleotidase (pynA, K25434).
* Uridine => UMP. Reaction R00964: ATP + Uridine <=> ADP + UMP [EC 2.7.1.213, 2.7.1.48]. Catalysed by uridine kinase (udk, UCK, K00876).
* UMP => Uracil. Reaction R10838: UMP + Orthophosphate <=> Uracil + D-Ribose 1,5-bisphosphate [EC 2.4.2.57]. Catalysed by AMP phosphorylase (deoA, K18931).
* UMP => Uracil. Reaction R12955: UMP + H2O <=> Uracil + D-Ribose 5-phosphate [EC 3.2.2.10]. Catalysed by pyrimidine/purine-5'-nucleotide nucleosidase (ppnN, K06966).
* Uridine => UMP. Reaction R00968: GTP + Uridine <=> GDP + UMP [EC 2.7.1.48]. Catalysed by uridine kinase (udk, UCK, K00876).
* Uridine => Uracil. Reaction R01080: Uridine + H2O <=> Uracil + D-Ribose [EC 3.2.2.3, 3.2.2.8]. Catalysed by uridine nucleosidase (URH1, K01240); pyrimidine-specific ribonucleoside hydrolase (rihA, K01250); ribosylpyrimidine nucleosidase (rihB, K10213); non-specific riboncleoside hydrolase (rihC, K12700); inosine/uridine nucleosidase (inuH, K25589).
* Uridine <=> Uracil. Reaction R01876: Uridine + Orthophosphate <=> Uracil + alpha-D-Ribose 1-phosphate [EC 2.4.2.2, 2.4.2.3]. Catalysed by pyrimidine-nucleoside phosphorylase (pdp, K00756); uridine phosphorylase (udp, UPP, K00757); purine/pyrimidine-nucleoside phosphorylase (ppnP, K09913).
* CMP => Cytidine. Reaction R00511: CMP + H2O <=> Cytidine + Orthophosphate [EC 3.1.3.5, 3.1.3.91, 3.1.3.-]. Catalysed by 5'-nucleotidase (K01081); 5'-nucleotidase (nagD, K02566); 5'/3'-nucleotidase (surE, K03787); 2',3'-cyclic-nucleotide 2'-phosphodiesterase / 3'-nucleotidase / 5'-nucleotidase (yfkN, K08693); pyrimidine 5'-nucleotidase (yjjG, K08723); 5'-nucleotidase / UDP-sugar diphosphatase (ushA, K11751); 5'-nucleotidase (NT5E, CD73, K19970); 7-methylguanosine nucleotidase (NT5C3, K24242); pyrimidine 5'-nucleotidase (pynA, K25434).
* Cytidine => CMP. Reaction R00513: ATP + Cytidine <=> ADP + CMP [EC 2.7.1.213, 2.7.1.48]. Catalysed by uridine kinase (udk, UCK, K00876); cytidine kinase (K21057); nucleoside kinase (K22026).
* CMP <=> CDP. Reaction R00512: ATP + CMP <=> ADP + CDP [EC 2.7.4.14, 2.7.4.25]. Catalysed by CMP/dCMP kinase (cmk, K00945); pantoate ligase / CMP/dCMP kinase (panC-cmk, K13799); UMP-CMP kinase (CMPK1, UMPK, K13800); UMP-CMP kinase 2, mitochondrial (CMPK2, K13809).
* CMP => Cytosine. Reaction R10837: CMP + Orthophosphate <=> Cytosine + D-Ribose 1,5-bisphosphate [EC 2.4.2.57]. Catalysed by AMP phosphorylase (deoA, K18931).
* Cytidine => CMP. Reaction R00517: GTP + Cytidine <=> GDP + CMP [EC 2.7.1.48]. Catalysed by uridine kinase (udk, UCK, K00876).
* Cytidine => Uridine. Reaction R01878: Cytidine + H2O <=> Uridine + Ammonia [EC 3.5.4.5]. Catalysed by cytidine deaminase (cdd, CDA, K01489).
* Cytidine => Cytosine. Reaction R02137: Cytidine + H2O <=> Cytosine + D-Ribose [EC 3.2.2.8]. Catalysed by pyrimidine-specific ribonucleoside hydrolase (rihA, K01250); ribosylpyrimidine nucleosidase (rihB, K10213); non-specific riboncleoside hydrolase (rihC, K12700).
* Cytidine <=> Cytosine. Reaction R02296: Cytidine + Orthophosphate <=> Cytosine + alpha-D-Ribose 1-phosphate [EC 2.4.2.2]. Catalysed by pyrimidine-nucleoside phosphorylase (pdp, K00756); purine/pyrimidine-nucleoside phosphorylase (ppnP, K09913).
* dCTP => dCMP. Reaction R01668: dCTP + H2O <=> dCMP + Diphosphate [EC 3.6.1.12, 3.6.1.65]. Catalysed by (d)CTP diphosphatase (nudG, K08320); dCTP diphosphatase (DCTPP1, K16904).
* dCMP => dUMP. Reaction R01663: dCMP + H2O <=> dUMP + Ammonia [EC 3.5.4.12]. Catalysed by dCMP deaminase (comEB, K01493).
* dUMP => dUDP. Reaction R02098: ATP + dUMP <=> ADP + dUDP [EC 2.7.4.4, 2.7.4.9]. Catalysed by dTMP kinase (tmk, DTYMK, K00943).
* dUMP => Deoxyuridine. Reaction R02102: dUMP + H2O <=> Deoxyuridine + Orthophosphate [EC 3.1.3.5, 3.1.3.89, 3.1.3.-]. Catalysed by 5'-nucleotidase (K01081); 5'-nucleotidase (nagD, K02566); 5'/3'-nucleotidase (surE, K03787); 5'-nucleotidase (yfdR, K06952); 5'-deoxynucleotidase (YGK1, HDDC2, K07023); 2',3'-cyclic-nucleotide 2'-phosphodiesterase / 3'-nucleotidase / 5'-nucleotidase (yfkN, K08693); 5'-deoxynucleotidase (yfbR, K08722); pyrimidine 5'-nucleotidase (yjjG, K08723); 5'-nucleotidase / UDP-sugar diphosphatase (ushA, K11751); 5'-nucleotidase (NT5E, CD73, K19970); pyrimidine 5'-nucleotidase (pynA, K25434).
* Deoxyuridine => dUMP. Reaction R02099: ATP + Deoxyuridine <=> ADP + dUMP [EC 2.7.1.145, 2.7.1.21]. Catalysed by thymidine kinase (tdk, TK, K00857); deoxynucleoside kinase (dnk, K05961).
* dCMP => Deoxycytidine. Reaction R01664: dCMP + H2O <=> Deoxycytidine + Orthophosphate [EC 3.1.3.5, 3.1.3.89, 3.1.3.-]. Catalysed by 5'-nucleotidase (K01081); 5'-nucleotidase (nagD, K02566); 5'/3'-nucleotidase (surE, K03787); 5'-nucleotidase (yfdR, K06952); 5'-deoxynucleotidase (YGK1, HDDC2, K07023); 2',3'-cyclic-nucleotide 2'-phosphodiesterase / 3'-nucleotidase / 5'-nucleotidase (yfkN, K08693); 5'-deoxynucleotidase (yfbR, K08722); pyrimidine 5'-nucleotidase (yjjG, K08723); 5'-nucleotidase / UDP-sugar diphosphatase (ushA, K11751); 5'-nucleotidase (NT5E, CD73, K19970); pyrimidine 5'-nucleotidase (pynA, K25434).
* Deoxycytidine => dCMP. Reaction R01666: ATP + Deoxycytidine <=> ADP + dCMP [EC 2.7.1.145, 2.7.1.213, 2.7.1.74]. Catalysed by deoxycitidine/deoxyadenosine/deoxyguanosine kinase (DCK, K00893); deoxynucleoside kinase (dnk, K05961); deoxyadenosine/deoxycytidine kinase (dck, K15519).
* dCMP <=> dCDP. Reaction R01665: ATP + dCMP <=> ADP + dCDP [EC 2.7.4.14, 2.7.4.25]. Catalysed by CMP/dCMP kinase (cmk, K00945); pantoate ligase / CMP/dCMP kinase (panC-cmk, K13799); UMP-CMP kinase (CMPK1, UMPK, K13800); UMP-CMP kinase 2, mitochondrial (CMPK2, K13809).
* Deoxycytidine => Deoxyuridine. Reaction R02485: Deoxycytidine + H2O <=> Deoxyuridine + Ammonia [EC 3.5.4.5]. Catalysed by cytidine deaminase (cdd, CDA, K01489).
* dCTP => dUTP. Reaction R02325: dCTP + H2O <=> dUTP + Ammonia [EC 3.5.4.13]. Catalysed by dCTP deaminase (dcd, K01494).
* dCTP => dUMP. Reaction R07307: dCTP + 2 H2O <=> dUMP + Diphosphate + Ammonia [EC 3.5.4.30]. Catalysed by dCTP deaminase (dUMP-forming) (dcd, K09887).
* dTMP => Thymidine. Reaction R01569: dTMP + H2O <=> Thymidine + Orthophosphate [EC 3.1.3.35, 3.1.3.5, 3.1.3.89, 3.1.3.-]. Catalysed by 5'-nucleotidase (K01081); 5'-nucleotidase (nagD, K02566); 5'/3'-nucleotidase (surE, K03787); 5'-nucleotidase (yfdR, K06952); 5'-deoxynucleotidase (YGK1, HDDC2, K07023); 2',3'-cyclic-nucleotide 2'-phosphodiesterase / 3'-nucleotidase / 5'-nucleotidase (yfkN, K08693); 5'-deoxynucleotidase (yfbR, K08722); pyrimidine 5'-nucleotidase (yjjG, K08723); 5'-nucleotidase / UDP-sugar diphosphatase (ushA, K11751); 5'-nucleotidase (NT5E, CD73, K19970); pyrimidine 5'-nucleotidase (pynA, K25434).
* Thymidine => dTMP. Reaction R01567: ATP + Thymidine <=> ADP + dTMP [EC 2.7.1.145, 2.7.1.21]. Catalysed by thymidine kinase (tdk, TK, K00857); deoxynucleoside kinase (dnk, K05961).
* dTMP => Thymine. Reaction R12956: dTMP + H2O <=> Thymine + 2-Deoxy-D-ribose 1-phosphate [EC 3.2.2.10]. Catalysed by pyrimidine/purine-5'-nucleotide nucleosidase (ppnN, K06966).
* Thymidine <=> Thymine. Reaction R01570: Thymidine + Orthophosphate <=> Thymine + 2-Deoxy-D-ribose 1-phosphate [EC 2.4.2.2, 2.4.2.4]. Catalysed by pyrimidine-nucleoside phosphorylase (pdp, K00756); thymidine phosphorylase (deoA, TYMP, K00758); purine/pyrimidine-nucleoside phosphorylase (ppnP, K09913).
* dTDP => dTMP. Reaction R02092: dTDP + H2O <=> dTMP + Orthophosphate [EC 3.6.1.5]. Catalysed by apyrase (ENTPD1_3_8, CD39, K01510); apyrase (APY, K14641); Golgi apyrase (YND1, K14642).
* dTTP => dTDP. Reaction R02095: dTTP + H2O <=> dTDP + Orthophosphate [EC 3.6.1.39, 3.6.1.5]. Catalysed by apyrase (ENTPD1_3_8, CD39, K01510); apyrase (APY, K14641); Golgi apyrase (YND1, K14642).
* dTTP => dTMP. Reaction R11323: dTTP + H2O <=> dTMP + Diphosphate [EC 3.6.1.9, 3.6.1.-]. Catalysed by ectonucleotide pyrophosphatase/phosphodiesterase family member 1/3 (ENPP1_3, CD203, K01513); nucleoside triphosphate diphosphatase (mazG, K04765); nucleoside triphosphate pyrophosphatase (yhdE, K06287); putative bifunctional nucleoside triphosphate pyrophosphatase / methyltransferase (ASMTL, K25435).
* Inosine <=> IMP. Reaction R01131: ATP + Inosine <=> ADP + IMP [EC 2.7.1.73]. Catalysed by inosine kinase (gsk, K00892); nucleoside kinase (K22026).
* Inosine => Hypoxanthine. Reaction R01770: Inosine + H2O <=> Hypoxanthine + D-Ribose [EC 3.2.2.1, 3.2.2.2]. Catalysed by purine nucleosidase (K01239); inosine/uridine nucleosidase (inuH, K25589).
* Adenosine <=> AMP. Reaction R00185: ATP + Adenosine <=> ADP + AMP [EC 2.7.1.20, 2.7.1.74]. Catalysed by adenosine kinase (ADK, adoK, K00856).
* Adenosine => Adenine. Reaction R01245: Adenosine + H2O <=> Adenine + D-Ribose [EC 3.2.2.1, 3.2.2.7]. Catalysed by purine nucleosidase (K01239).
* Adenosine <=> Adenine. Reaction R01561: Adenosine + Orthophosphate <=> Adenine + alpha-D-Ribose 1-phosphate [EC 2.4.2.1]. Catalysed by purine-nucleoside phosphorylase (punA, PNP, K03783); purine-nucleoside phosphorylase (deoD, K03784); purine-nucleoside/S-methyl-5'-thioadenosine phosphorylase / adenosine deaminase (LACC1, yfiH, K05810); purine/pyrimidine-nucleoside phosphorylase (ppnP, K09913).
* Xanthine => Xanthosine 5'-phosphate. Reaction R02142: Xanthosine 5'-phosphate + Diphosphate <=> Xanthine + 5-Phospho-alpha-D-ribose 1-diphosphate [EC 2.4.2.22, 2.4.2.8]. Catalysed by hypoxanthine phosphoribosyltransferase (hprT, hpt, K00760); xanthine phosphoribosyltransferase (gpt, K00769); xanthine phosphoribosyltransferase (xpt, K03816); bifunctional protein TilS/HprT (tilS-hprT, K15780); hypoxanthine phosphoribosyltransferase (HPT1, K19836).
* Xanthosine 5'-phosphate => Xanthosine. Reaction R02719: Xanthosine 5'-phosphate + H2O <=> Xanthosine + Orthophosphate [EC 3.1.3.5]. Catalysed by 5'-nucleotidase (K01081); 5'-nucleotidase (nagD, K02566); 5'/3'-nucleotidase (surE, K03787); 2',3'-cyclic-nucleotide 2'-phosphodiesterase / 3'-nucleotidase / 5'-nucleotidase (yfkN, K08693); 5'-nucleotidase / UDP-sugar diphosphatase (ushA, K11751); 5'-nucleotidase (NT5E, CD73, K19970).
* Xanthosine => Xanthine. Reaction R02143: Xanthosine + H2O <=> Xanthine + D-Ribose [EC 3.2.2.1]. Catalysed by purine nucleosidase (K01239).
* Xanthosine <=> Xanthine. Reaction R02297: Xanthosine + Orthophosphate <=> Xanthine + alpha-D-Ribose 1-phosphate [EC 2.4.2.1, 2.4.2.-]. Catalysed by purine-nucleoside phosphorylase (punA, PNP, K03783); purine-nucleoside phosphorylase (deoD, K03784); purine/pyrimidine-nucleoside phosphorylase (ppnP, K09913).
* ATP => ADP. Reaction R00086: ATP + H2O <=> ADP + Orthophosphate [EC 3.6.1.15, 3.6.1.5, 3.6.1.8, 7.1.2.2, 3.6.1.-]. Catalysed by adenosinetriphosphatase (ENTPD2, K01509); apyrase (ENTPD1_3_8, CD39, K01510); nucleoside-triphosphatase (NTPCR, K06928); apyrase (APY, K14641); Golgi apyrase (YND1, K14642).
* ATP => AMP. Reaction R00087: ATP + H2O <=> AMP + Diphosphate [EC 3.6.1.8, 3.6.1.9, 4.2.1.186]. Catalysed by ectonucleotide pyrophosphatase/phosphodiesterase family member 1/3 (ENPP1_3, CD203, K01513); nucleoside triphosphate diphosphatase (mazG, K04765).
* ATP => dATP. Reaction R02014: dATP + Thioredoxin disulfide + H2O <=> ATP + Thioredoxin [EC 1.17.4.2]. Catalysed by ribonucleotide reductase, class II (nrdJ, K00524); ribonucleoside-triphosphate reductase (thioredoxin) (rtpR, K00527).
* ATP => dATP. Reaction R11634: ATP + Formate <=> dATP + CO2 + H2O [EC 1.1.98.6]. Catalysed by ribonucleoside-triphosphate reductase (formate) (nrdD, K21636).
* GTP => GDP. Reaction R00335: GTP + H2O <=> GDP + Orthophosphate [EC 3.6.1.5, 3.6.5.1, 3.6.5.2, 3.6.5.3, 3.6.5.4, 3.6.5.5, 3.6.5.6]. Catalysed by apyrase (ENTPD1_3_8, CD39, K01510); apyrase (APY, K14641); Golgi apyrase (YND1, K14642).
* GTP => GMP. Reaction R00426: GTP + H2O <=> GMP + Diphosphate [EC 3.6.1.9, 3.6.1.8, 3.6.1.-]. Catalysed by ectonucleotide pyrophosphatase/phosphodiesterase family member 1/3 (ENPP1_3, CD203, K01513); nucleoside triphosphate diphosphatase (mazG, K04765).
* GTP => dGTP. Reaction R02020: dGTP + Thioredoxin disulfide + H2O <=> GTP + Thioredoxin [EC 1.17.4.2]. Catalysed by ribonucleotide reductase, class II (nrdJ, K00524); ribonucleoside-triphosphate reductase (thioredoxin) (rtpR, K00527).
* GTP => dGTP. Reaction R11633: GTP + Formate <=> dGTP + CO2 + H2O [EC 1.1.98.6]. Catalysed by ribonucleoside-triphosphate reductase (formate) (nrdD, K21636).
* UTP => UDP. Reaction R00159: UTP + H2O <=> UDP + Orthophosphate [EC 3.6.1.39, 3.6.1.5]. Catalysed by apyrase (ENTPD1_3_8, CD39, K01510); apyrase (APY, K14641); Golgi apyrase (YND1, K14642).
* UTP => UMP. Reaction R00662: UTP + H2O <=> UMP + Diphosphate [EC 3.6.1.9, 3.6.1.-]. Catalysed by ectonucleotide pyrophosphatase/phosphodiesterase family member 1/3 (ENPP1_3, CD203, K01513); nucleoside triphosphate diphosphatase (mazG, K04765); nucleoside triphosphate pyrophosphatase (yhdE, K06287); UTP pyrophosphatase (upp, K07043); putative bifunctional nucleoside triphosphate pyrophosphatase / methyltransferase (ASMTL, K25435).
* UTP => dUTP. Reaction R02023: dUTP + Thioredoxin disulfide + H2O <=> UTP + Thioredoxin [EC 1.17.4.2]. Catalysed by ribonucleotide reductase, class II (nrdJ, K00524); ribonucleoside-triphosphate reductase (thioredoxin) (rtpR, K00527).
* UTP => dUTP. Reaction R11635: UTP + Formate <=> dUTP + CO2 + H2O [EC 1.1.98.6]. Catalysed by ribonucleoside-triphosphate reductase (formate) (nrdD, K21636).
* CTP => CMP. Reaction R00515: CTP + H2O <=> CMP + Diphosphate [EC 3.6.1.65, 3.6.1.9, 3.6.1.-]. Catalysed by ectonucleotide pyrophosphatase/phosphodiesterase family member 1/3 (ENPP1_3, CD203, K01513); nucleoside triphosphate diphosphatase (mazG, K04765); nucleoside triphosphate pyrophosphatase (yhdE, K06287); (d)CTP diphosphatase (nudG, K08320); putative bifunctional nucleoside triphosphate pyrophosphatase / methyltransferase (ASMTL, K25435).
* CTP => CDP. Reaction R00569: CTP + H2O <=> CDP + Orthophosphate [EC 3.6.1.5]. Catalysed by apyrase (ENTPD1_3_8, CD39, K01510); apyrase (APY, K14641); Golgi apyrase (YND1, K14642).
* CTP => dCTP. Reaction R02022: dCTP + Thioredoxin disulfide + H2O <=> CTP + Thioredoxin [EC 1.17.4.2]. Catalysed by ribonucleotide reductase, class II (nrdJ, K00524); ribonucleoside-triphosphate reductase (thioredoxin) (rtpR, K00527).
* CTP => dCTP. Reaction R11636: CTP + Formate <=> dCTP + CO2 + H2O [EC 1.1.98.6]. Catalysed by ribonucleoside-triphosphate reductase (formate) (nrdD, K21636).
* Guanosine <=> GMP. Reaction R01228: ATP + Guanosine <=> ADP + GMP [EC 2.7.1.73]. Catalysed by inosine kinase (gsk, K00892); nucleoside kinase (K22026).
* Guanosine => Guanine. Reaction R01677: Guanosine + H2O <=> Guanine + D-Ribose [EC 3.2.2.1, 3.2.2.8]. Catalysed by purine nucleosidase (K01239).
* XTP => Xanthosine 5'-phosphate. Reaction R02720: XTP + H2O <=> Xanthosine 5'-phosphate + Diphosphate [EC 3.6.1.66, 3.6.1.-]. Catalysed by XTP/dITP diphosphohydrolase (rdgB, ITPA, K01519).
* dIDP <=> dITP. Reaction R03530: ATP + dIDP <=> ADP + dITP [EC 2.7.4.6]. Catalysed by nucleoside-diphosphate kinase (ndk, NME, K00940); adenylate/nucleoside-diphosphate kinase (AK9, K18533).
* dITP => 2'-Deoxyinosine 5'-phosphate. Reaction R03531: dITP + H2O <=> 2'-Deoxyinosine 5'-phosphate + Diphosphate [EC 3.6.1.66]. Catalysed by XTP/dITP diphosphohydrolase (rdgB, ITPA, K01519).
* 2'-Deoxyinosine 5'-phosphate => Deoxyinosine. Reaction R12958: 2'-Deoxyinosine 5'-phosphate + H2O <=> Deoxyinosine + Orthophosphate [EC 3.1.3.5, 3.1.3.89]. Catalysed by 5'-nucleotidase (K01081); 5'-nucleotidase (nagD, K02566); 5'/3'-nucleotidase (surE, K03787); 5'-nucleotidase (yfdR, K06952); 5'-deoxynucleotidase (YGK1, HDDC2, K07023); 2',3'-cyclic-nucleotide 2'-phosphodiesterase / 3'-nucleotidase / 5'-nucleotidase (yfkN, K08693); 5'-deoxynucleotidase (yfbR, K08722); 5'-nucleotidase / UDP-sugar diphosphatase (ushA, K11751); 5'-nucleotidase (NT5E, CD73, K19970).
* Deoxyinosine <=> Hypoxanthine. Reaction R02748: Deoxyinosine + Orthophosphate <=> Hypoxanthine + 2-Deoxy-D-ribose 1-phosphate [EC 2.4.2.1, 2.4.2.4]. Catalysed by purine-nucleoside phosphorylase (punA, PNP, K03783); purine-nucleoside phosphorylase (deoD, K03784).
* dIDP => 2'-Deoxyinosine 5'-phosphate. Reaction R10235: dIDP + H2O <=> 2'-Deoxyinosine 5'-phosphate + Orthophosphate [EC 3.6.1.64]. Catalysed by U8 snoRNA-decapping enzyme (NUDT16, K16855).
* XTP => XDP. Reaction R12589: XTP + H2O <=> XDP + Orthophosphate [EC 3.6.1.73]. Catalysed by inosine/xanthosine triphosphatase (yjjX, K01529).
* ITP => IDP. Reaction R00719: ITP + H2O <=> IDP + Orthophosphate [EC 3.6.1.5, 3.6.1.73]. Catalysed by apyrase (ENTPD1_3_8, CD39, K01510); inosine/xanthosine triphosphatase (yjjX, K01529); apyrase (APY, K14641); Golgi apyrase (YND1, K14642).
* IDP <=> ITP. Reaction R00722: ATP + IDP <=> ADP + ITP [EC 2.7.4.6]. Catalysed by nucleoside-diphosphate kinase (ndk, NME, K00940); adenylate/nucleoside-diphosphate kinase (AK9, K18533).
* IDP => IMP. Reaction R00961: IDP + H2O <=> IMP + Orthophosphate [EC 3.6.1.5, 3.6.1.6, 3.6.1.64]. Catalysed by apyrase (ENTPD1_3_8, CD39, K01510); ectonucleoside triphosphate diphosphohydrolase 5/6 (ENTPD5_6, K01511); soluble calcium-activated nucleotidase 1 (CANT1, K12304); ectonucleoside triphosphate diphosphohydrolase 4 (ENTPD4, LALP70, K12305); apyrase (APY, K14641); Golgi apyrase (YND1, K14642); U8 snoRNA-decapping enzyme (NUDT16, K16855).
* dAMP <=> dADP. Reaction R01547: ATP + dAMP <=> ADP + dADP [EC 2.7.4.11, 2.7.4.3]. Catalysed by adenylate kinase (adk, AK, K00939); adenylate kinase (AK6, FAP7, K18532); adenylate/nucleoside-diphosphate kinase (AK9, K18533).
* dAMP => Deoxyadenosine. Reaction R02088: dAMP + H2O <=> Deoxyadenosine + Orthophosphate [EC 3.1.3.5, 3.1.3.89]. Catalysed by 5'-nucleotidase (K01081); 5'-nucleotidase (nagD, K02566); 5'/3'-nucleotidase (surE, K03787); 5'-nucleotidase (yfdR, K06952); 5'-deoxynucleotidase (YGK1, HDDC2, K07023); 2',3'-cyclic-nucleotide 2'-phosphodiesterase / 3'-nucleotidase / 5'-nucleotidase (yfkN, K08693); 5'-deoxynucleotidase (yfbR, K08722); 5'-nucleotidase / UDP-sugar diphosphatase (ushA, K11751); 5'-nucleotidase (NT5E, CD73, K19970).
* Deoxyadenosine => dAMP. Reaction R02089: ATP + Deoxyadenosine <=> ADP + dAMP [EC 2.7.1.145, 2.7.1.76]. Catalysed by deoxycitidine/deoxyadenosine/deoxyguanosine kinase (DCK, K00893); deoxynucleoside kinase (dnk, K05961); deoxyadenosine kinase (dak, K10353); deoxyadenosine/deoxycytidine kinase (dck, K15519).
* Deoxyadenosine => Deoxyinosine. Reaction R02556: Deoxyadenosine + H2O <=> Deoxyinosine + Ammonia [EC 3.5.4.4]. Catalysed by adenosine deaminase (add, ADA, K01488); adenosine deaminase CECR1 (CECR1, ADA2, K19572).
* Deoxyadenosine <=> Adenine. Reaction R02557: Deoxyadenosine + Orthophosphate <=> Adenine + 2-Deoxy-D-ribose 1-phosphate [EC 2.4.2.1]. Catalysed by purine-nucleoside phosphorylase (punA, PNP, K03783); purine-nucleoside phosphorylase (deoD, K03784).

[Other compounds on the map]
* L-Glutamine (C00064)
* 5-Phospho-alpha-D-ribose 1-diphosphate (C00119)

[Modules]
* Adenine ribonucleotide biosynthesis, IMP => ADP,ATP (M00049)
* Guanine ribonucleotide biosynthesis, IMP => GDP,GTP (M00050)
* Pyrimidine ribonucleotide biosynthesis, UMP => UDP/UTP,CDP/CTP (M00052)
* Deoxyribonucleotide biosynthesis, ADP/GDP/CDP/UDP => dATP/dGTP/dCTP/dUTP (M00053)
* Pyrimidine deoxyribonucleotide biosynthesis, UDP => dTTP (M00938)
* Guanine ribonucleotide degradation, GMP => Urate (M00959)
* Adenine ribonucleotide degradation, AMP => Urate (M00958)
